POLR2K: innate immunity interactions
Curated in InnateDB. Organism: Homo sapiens.

- APP interacts with POLR2K (physical association). protein array, PMID 21832049